EPO-EPOR
Signalling relations curated in SPIKE. Organism: Homo sapiens.
Ligation of rythropoietin to the rythropoietin receptor

- Complex with members: EPO, EPOR
- Downstream: EPO-EPOR activates (+) JAK2 by physical interaction [Berkingali 2008, PMID 18672044] [Witthuhn 1993, PMID 8343951]